PhnR regulon
Psychromonas ingrahamii 37, RegPrecise 3

Biological process: Phosphonate utilization; 2-aminoethylphosphonate utilization
Regulator family: GntR/Others
Regulator locus tag: Ping_2743
Regulog: PhnR - Psychromonadaceae/Aeromonadales
Regulator type: Transcription factor
Regulation mode: repressor
Size: 7 genes in 2 operons
Method: comparative genomics reconstruction; positions are relative to the first gene's start codon

Regulated operons:
- phnW-COG0160-phnX. Sites: TAATTGGTATGTACCAGTTT at -227 (score 4.6); ATTCTGGTCTACACCAAAAA at -39 (score 5.9). Genes: phnW (Ping_2747): 2-aminoethylphosphonate:pyruvate aminotransferase (EC 2.6.1.37); COG0160 (Ping_2748): 4-aminobutyrate aminotransferase and related aminotransferases; phnX (Ping_2749): Phosphonoacetaldehyde hydrolase (EC 3.11.1.1).
- phnS-phnT-phnU-phnR. Sites: TTTTTGGTGTAGACCAGAAT at -240 (score 5.3); AAACTGGTACATACCAATTA at -52 (score 5.4). Genes: phnS (Ping_2746): 2-aminoethylphosphonate ABC transporter, periplasmic binding component (TC 3.A.1.9.1); phnT (Ping_2745): 2-aminoethylphosphonate ABC transporter, ATP-binding protein (TC 3.A.1.9.1); phnU (Ping_2744): 2-aminoethylphosphonate ABC transporter, permease protein I (TC 3.A.1.9.; phnR (Ping_2743): 2-aminoethylphosphonate uptake and metabolism regulator, GntR family.
